Reactions with no subsystem in Acinetobacter baumannii ATCC 17978 (part 9 of 9)
Subsystem of iACB23LX: Novel high-quality model of A. baumannii ATCC 17978 (BioModels MODEL2309120001), a genome-scale metabolic model of Acinetobacter baumannii ATCC 17978. It holds 1331 reactions and 608 genes.

1189. XANt3
   Uracil [extracellular space] + Xanthine [extracellular space] => Uracil [cytosol] + Xanthine [cytosol]
   Genes: YP_001084167.1

1190. Major Facilitator(MFS) TCDB:2.A.1.14.6
   Sodium [extracellular space] + Phosphate [extracellular space] => Sodium [cytosol] + Phosphate [cytosol]
   Genes: YP_001083333.1

1191. UDP-N-acetyl-alpha-D-glucosaminouronate C4-epimerase
   H2O + 2 NAD+ + UDP-N-acetyl-D-galactosamine <=> UDP-N-acetyl-alpha-D-galactosaminouronate + 3 H+ + 2 NADH  (cytosol)
   Genes: YP_001083149.1

1192. Peroxidase (multiple substrates), EC 1.11.1.21, 1.11.1.6, 1.11.1.7
   Methanol + Hydrogen peroxide => 2 H2O + Formaldehyde  (cytosol)
   Genes: YP_001084416.1 or YP_001084381.1 or YP_001083469.1

1193. Enoyl-[acyl-carrier-protein] reductase (NADH) (n-C12:0), EC 2.3.1.-
   Trans-Dodec-2-enoyl-[acyl-carrier protein] + H+ + NADH => Dodecanoyl-ACP (n-C12:0AC_c + NAD+  (cytosol)
   Genes: YP_001083589.1

1194. 3-oxoacyl-[acyl-carrier-protein] synthase (n-C14:0), EC 2.3.1.86
   Dodecanoyl-ACP (n-C12:0AC_c + H+ + Malonyl-[acyl-carrier protein] => 3-Oxotetradecanoyl-[acyl-carrier protein] + Acyl carrier protein + CO2  (cytosol)
   Genes: YP_001083175.1 or YP_001083897.1

1195. Endotoxin Synthesis (lauroyl transferase), EC 2.3.1.241
   Dodecanoyl-ACP (n-C12:0AC_c + KDO(2)-lipid IV(A) => KDO(2)-lipid IV(A) with laurate + Acyl carrier protein  (cytosol)
   Genes: YP_001085628.1 or YP_001084285.1 or YP_001083488.1

1196. Enoyl-[acyl-carrier-protein] reductase (NADPH) (n-C12:0), EC 2.3.1.86
   H+ + NADPH + Trans-Dodec-2-enoyl-[acyl-carrier protein] => Dodecanoyl-ACP (n-C12:0AC_c + NADP+  (cytosol)
   Genes: YP_001083589.1

1197. Enoyl-[acyl-carrier-protein] reductase (NADH) (n-C16:0), EC 1.3.1.9
   Trans-Hexadec-2-enoyl-[acyl-carrier protein] + H+ + NADH => NAD+ + Palmitoyl-ACP (n-C16:0ACP)  (cytosol)
   Genes: YP_001083589.1

1198. Enoyl-[acyl-carrier-protein] reductase (NADPH) (n-C16:0), EC 1.3.1.10
   H+ + NADPH + Trans-Hexadec-2-enoyl-[acyl-carrier protein] => NADP+ + Palmitoyl-ACP (n-C16:0ACP)  (cytosol)
   Genes: YP_001083589.1

1199. Adenosylcobalamin phosphate synthase
   N1-(5-Phospho-alpha-D-ribosyl)-5,6-dimethylbenzimidazole + Adenosine-GDP-cobinamide => Adenosylcobalamin-phosphate + H+ + GMP  (cytosol)
   Genes: YP_001084692.1

1200. adenosylcobalamin-5'-phosphate phosphohydrolase
   Adenosylcobalamin-phosphate + H2O => Adenosylcobalamin + Phosphate  (cytosol)
   Genes: YP_001084690.1

1201. 3-hydroxyacyl-[acyl-carrier-protein] dehydratase (n-C4:0)
   (R)-3-Hydroxybutanoyl-[acyl-carrier protei_c => But-2-enoyl-[acyl-carrier protei_c + H2O  (cytosol)
   Genes: YP_001084995.1

1202. 4-hydroxyphenylacetaldehyde:NAD+ oxidoreductase
   H2O + NAD+ + 4-Hydroxyphenylacetaldehyde => Octane + NADH + H+  (cytosol)
   Genes: YP_001084881.1

1203. 4-hydroxyphenylacetate,NADH:oxygen oxidoreductase
   O2 + NADH + Octane => NAD+ + H2O + 3-4-Dihydroxyphenylacetate  (cytosol)
   Genes: YP_001084885.1

1204. Malonyl-ACP decarboxylase, EC 4.1.1.87
   H+ + Malonyl-[acyl-carrier protein] => Acetyl-ACP + CO2  (cytosol)
   Genes: YP_001084454.1 and YP_001084455.1

1205. sarcosine:oxygen oxidoreductase
   L-Glutamate 5-phosphate => Phosphate + 5-Oxoproline + H+  (cytosol)
   Genes: none (spontaneous)

1206. L-serine transport via ABC system
   L-Serine [extracellular space] + ATP [cytosol] + H2O [cytosol] => ADP [cytosol] + H+ [cytosol] + Phosphate [cytosol] + L-Serine [cytosol]
   Genes: YP_001084429.1 or YP_001084428.1 or YP_001084427.1 or YP_001084426.1

1207. L-threonine transport via ABC system
   L-Threonine [extracellular space] + ATP [cytosol] + H2O [cytosol] => ADP [cytosol] + H+ [cytosol] + Phosphate [cytosol] + L-Threonine [cytosol]
   Genes: YP_001084429.1 or YP_001084428.1 or YP_001084427.1 or YP_001084426.1

1208. Phospho-threonine phosphatase
   H2O + L-Threonine O-3-phosphate <=> Phosphate + L-Threonine  (cytosol)

1209. Threonine phosphotransferase
   O-Phospho-L-serine + L-Threonine => L-Serine + L-Threonine O-3-phosphate  (cytosol)
   Genes: YP_001084989.1

1210. L-threonine efflux transport via proton antiport (periplasm)
   H+ [periplasm] + L-Threonine [cytosol] => H+ [cytosol] + L-Threonine [periplasm]
   Genes: YP_001083911.1 or YP_001086152.1

1211. L-threonine  via sodium symport (periplasm)
   Sodium [periplasm] + L-Threonine [periplasm] => Sodium [cytosol] + L-Threonine [cytosol]
   Genes: YP_001084567.1

1212. D xylose reversible transport
   D-Xylose [extracellular space] => D-Xylose [cytosol]

1213. D xylose reversible transport
   Phosphoenolpyruvate [cytosol] + D-Xylose [extracellular space] => Pyruvate [cytosol] + D-Xylulose 5-phosphate [cytosol]

1214. Metanesulfonate reductase, EC 1.8.2.2
   3 NADP+ + 3 H2O + Methanethiol => 4 H+ + Methanesulfonate + 3 NADPH  (cytosol)

1215. Metanesulfonate reductase, EC 1.6.5.3
   NADH [cytosol] + 4.5 H+ [cytosol] + Ubiquinone-8 [cytosol] => 3.5 H+ [extracellular space] + Ubiquinol-8 [cytosol] + NAD+ [cytosol]
   Genes: YP_001083794.1 and YP_001083795.1 and YP_001083796.2 and YP_001083797.1 and YP_001083798.1 and YP_001083799.1 and YP_001083800.1 and YP_001083801.1 and YP_001083802.1 and YP_001083803.1 and YP_001083804.1 and YP_001083805.1 and YP_001083806.1

1216. O3-Acetyl-L-serine acetate-lyase (adding hydrogen sulfide), cytosol, EC 2.5.1.47
   O-Acetyl-L-serine + Selenide => Acetate + Selenocysteine  (cytosol)
   Genes: YP_001083260.1 or YP_001083630.1

1217. Selenocysteine lyase (nadph)
   NADPH + Selenocysteine => L-Alanine + NADP+ + Selenide  (cytosol)
   Genes: YP_001084435.1

1218. R 3 Hydroxyacid Acyl CoA Synthetase  C120
   3 Hydroxydodecanoic acid + ATP + CoA => (R)-3-Hydroxydodecanoyl-CoA + AMP + Diphosphate + H+  (cytosol)

1219. R hydroxy acyl CoA thioesterase  C120
   (R)-3-Hydroxydodecanoyl-CoA + H2O => 3 Hydroxydodecanoic acid + CoA  (cytosol)
   Genes: YP_001086089.1

1220. R 3 Hydroxyacid Acyl CoA Synthetase  C121
   3 Hydroxydodecanoic 5 en acid + ATP + CoA => (R)-Hydroxydodecanoyl-5-en-CoA + AMP + Diphosphate + H+  (cytosol)

1221. 3 hydroxyacyl Coa dehydratase   3R  3 hydroxy  5Z  dodedecenyl CoA
   (R)-Hydroxydodecanoyl-5-en-CoA + 4 H+ <=> Trans cis dodedeca 2 5 dienoyl CoA + H2O  (cytosol)
   Genes: YP_001084847.1

1222. R hydroxy acyl CoA thioesterase  C121
   (R)-Hydroxydodecanoyl-5-en-CoA + H2O => 3 Hydroxydodecanoic 5 en acid + CoA  (cytosol)
   Genes: YP_001086089.1

1223. R 3 Hydroxyacid Acyl CoA Synthetase  C121d6
   3 Hydroxydodecanoic 6 en acid + ATP + CoA + 3 H+ => 3 hydroxy 6Z dodedecenyl CoA + AMP + Diphosphate  (cytosol)

1224. 3 hydroxyacyl Coa dehydratase   R  3 hydroxy  6Z  dodedecenyl CoA
   3 hydroxy 6Z dodedecenyl CoA <=> Trans cis dodedec 2 6 dienoyl CoA + H2O  (cytosol)
   Genes: YP_001084847.1

1225. R hydroxy acyl CoA thioesterase  C121d6
   3 hydroxy 6Z dodedecenyl CoA + H2O => 3 Hydroxydodecanoic 6 en acid + CoA + 4 H+  (cytosol)
   Genes: YP_001086089.1

1226. R 3 Hydroxyacid Acyl CoA Synthetase  C141
   3 hydroxy cis myristol 7 en + ATP + CoA => (R)-3-hydroxy-cis-myristol-7-eoyl-CoA + AMP + Diphosphate + H+  (cytosol)

1227. 3 hydroxyacyl Coa dehydratase   3R  3 hydroxy  7Z  tetradecenyl CoA
   (R)-3-hydroxy-cis-myristol-7-eoyl-CoA + 4 H+ <=> H2O + Trans cis tetradeca 2 7 dienoyl CoA  (cytosol)
   Genes: YP_001084847.1

1228. R hydroxy acyl CoA thioesterase  C141
   (R)-3-hydroxy-cis-myristol-7-eoyl-CoA + H2O => 3 hydroxy cis myristol 7 en + CoA  (cytosol)
   Genes: YP_001086089.1

1229. R 3 Hydroxyacid Acyl CoA Synthetase  C141
   3 hydroxy 5Z tetradecenic acid + ATP + CoA + 3 H+ => 3 hydroxy 5Z tetradecenyl CoA + AMP + Diphosphate  (cytosol)

1230. 3 hydroxyacyl Coa dehydratase   3R  3 hydroxy  5Z  tetradecenyl CoA
   3 hydroxy 5Z tetradecenyl CoA <=> H2O + Trans cis tetradeca 2 5 dienoyl CoA  (cytosol)
   Genes: YP_001084847.1

1231. R hydroxy acyl CoA thioesterase  C141
   3 hydroxy 5Z tetradecenyl CoA + H2O => 3 hydroxy 5Z tetradecenic acid + CoA + 4 H+  (cytosol)
   Genes: YP_001086089.1

1232. R 3 Hydroxyacid Acyl CoA Synthetase  C142
   3 hydroxy 5Z 8Z tetradecedienic acid + ATP + CoA + 3 H+ => 3 hydroxy 5Z 8Z tetradecedienyl CoA + AMP + Diphosphate  (cytosol)

1233. 3 hydroxyacyl Coa dehydratase   3R  3 hydroxy 5Z 8Z  tetradecedienyl CoA
   3 hydroxy 5Z 8Z tetradecedienyl CoA <=> H2O + Trans cis cis tetradec 2 5 8 trienoyl CoA  (cytosol)
   Genes: YP_001084847.1

1234. R hydroxy acyl CoA thioesterase  C142
   3 hydroxy 5Z 8Z tetradecedienyl CoA + H2O => 3 hydroxy 5Z 8Z tetradecedienic acid + CoA + 4 H+  (cytosol)
   Genes: YP_001086089.1

1235. R 3 Hydroxyacid Acyl CoA Synthetase  C160
   3 Hydroxyhexadecanoic acid + ATP + CoA + 3 H+ => 3 Hydroxyhexadecanoyl CoA + AMP + Diphosphate  (cytosol)

1236. R hydroxy acyl CoA thioesterase  C160
   3 Hydroxyhexadecanoyl CoA + H2O => 3 Hydroxyhexadecanoic acid + CoA + 4 H+  (cytosol)
   Genes: YP_001086089.1

1237. R 3 Hydroxyacid Acyl CoA Synthetase  C70
   3 hydroxyheptanoic acid + ATP + CoA + 3 H+ => 3 Hydroxyheptanoyl CoA + AMP + Diphosphate  (cytosol)

1238. 3 hydroxyacyl Coa dehydratase   3R  3 hydroxyheptanoyl CoA
   3 Hydroxyheptanoyl CoA <=> H2O + Hep 2 enoyl CoA  (cytosol)
   Genes: YP_001084847.1

1239. R hydroxy acyl CoA thioesterase  C70
   3 Hydroxyheptanoyl CoA + H2O => 3 hydroxyheptanoic acid + CoA + 4 H+  (cytosol)
   Genes: YP_001086089.1

1240. R 3 Hydroxyacid Acyl CoA Synthetase  C80
   3 hydroxyoctanoic acid + ATP + CoA => (R)-Hydroxyoctanoyl-CoA + AMP + Diphosphate + H+  (cytosol)

1241. R hydroxy acyl CoA thioesterase  C80
   (R)-Hydroxyoctanoyl-CoA + H2O => 3 hydroxyoctanoic acid + CoA  (cytosol)
   Genes: YP_001086089.1

1242. R 3 Hydroxyacid Acyl CoA Synthetase  C90
   3 hydroxynonanoic acid + ATP + CoA + 3 H+ => 3 Hydroxynonanoyl CoA + AMP + Diphosphate  (cytosol)

1243. 3 hydroxyacyl Coa dehydratase   3R  3 hydroxynonanoyl CoA
   3 Hydroxynonanoyl CoA <=> H2O + Nona 2 enoyl CoA  (cytosol)
   Genes: YP_001084847.1

1244. R hydroxy acyl CoA thioesterase  C90
   3 Hydroxynonanoyl CoA + H2O => 3 hydroxynonanoic acid + CoA + 4 H+  (cytosol)
   Genes: YP_001086089.1

1245. R 3 Hydroxyacid Acyl CoA Synthetase  Acetylthio C40
   3 Hydroxy 4 acetylthiobutanoic acid + ATP + CoA + H+ => 3 Hydroxy 4 acetylthiobutanyl CoA + AMP + Diphosphate  (cytosol)

1246. 3 hydroxyacyl Coa dehydratase   3R  3 hydroxy 4 acetylthiobutanoyl CoA
   3 Hydroxy 4 acetylthiobutanyl CoA <=> 4 acetylthiobut 2 enoyl CoA + H2O  (cytosol)
   Genes: YP_001084847.1

1247. R hydroxy acetylthio acyl CoA thioesterase  Acetylthio C40
   3 Hydroxy 4 acetylthiobutanyl CoA + H2O => 3 Hydroxy 4 acetylthiobutanoic acid + CoA + 2 H+  (cytosol)
   Genes: YP_001086089.1

1248. R 3 Hydroxyacid Acyl CoA Synthetase  Acetylthio C60
   3 Hydroxy 6acetylthiohexanoic acid + ATP + CoA + 2 H+ => 3 Hydroxy 6 acetylthiohexanoyl CoA + AMP + Diphosphate  (cytosol)

1249. 3 hydroxyacyl Coa dehydratase   3R  3 hydroxy 6 acetylthiohexanoyl CoA
   3 Hydroxy 6 acetylthiohexanoyl CoA <=> 6 acetylthiohex 2 enoyl CoA + H2O  (cytosol)
   Genes: YP_001084847.1

1250. R hydroxy acetylthio acyl CoA thioesterase  Acetylthio C60
   3 Hydroxy 6 acetylthiohexanoyl CoA + H2O => 3 Hydroxy 6acetylthiohexanoic acid + CoA + 3 H+  (cytosol)
   Genes: YP_001086089.1

1251. Autoinducer-2 ABC transporter
   ATP [cytosol] + H2O [cytosol] + (2R,4S)-2-methyl-2,3,3,4-tetrahydroxytetrahydrofuran [periplasm] => ADP [cytosol] + H+ [cytosol] + (2R,4S)-2-methyl-2,3,3,4-tetrahydroxytetrahydrofuran [cytosol] + Phosphate [cytosol]

1252. Quorum signal AI-2 exporter
   (2R,4S)-2-methyl-2,3,3,4-tetrahydroxytetrahydrofuran [cytosol] => (2R,4S)-2-methyl-2,3,3,4-tetrahydroxytetrahydrofuran [periplasm]
   Genes: YP_001085623.1

1253. Ampicilin  transport out via proton antiport TtgABC system  cytoplasmexternal
   Ampicillin [cytosol] + H+ [periplasm] => Ampicillin [extracellular space] + H+ [cytosol]
   Genes: (YP_001085750.1 and YP_001085751.1 and YP_001085752.1) or (YP_001086100.1 and YP_001086101.1 and YP_001086102.1)

1254. Ampicilin transport  extracellular
   Ampicillin [extracellular space] <=> Ampicillin [periplasm]

1255. Ampicilin  transport out via proton antiport TtgABC system  periplasmexternal
   Ampicillin [periplasm] + H+ [periplasm] => Ampicillin [extracellular space] + H+ [cytosol]
   Genes: (YP_001085750.1 and YP_001085751.1 and YP_001085752.1) or (YP_001086100.1 and YP_001086101.1 and YP_001086102.1)

1256. Ampicilin transport  periplasm
   Ampicillin [periplasm] => Ampicillin [cytosol]

1257. L-arabinose transport via proton symport (periplasm)
   L-Arabinose [periplasm] + H+ [periplasm] => L-Arabinose [cytosol] + H+ [cytosol]
   Genes: YP_001084470.1

1258. L-arabinose transport via proton antiport (periplasm)
   L-Arabinose [cytosol] + H+ [periplasm] => L-Arabinose [periplasm] + H+ [cytosol]
   Genes: YP_001086431.1

1259. Lysine/Cadaverine antiporter (periplasm)
   1,5-Diaminopentane [cytosol] + H+ [periplasm] + L-Lysine [periplasm] => 1,5-Diaminopentane [periplasm] + H+ [cytosol] + L-Lysine [cytosol]

1260. L-lysine transport out via proton antiport (cytoplasm to periplasm)
   H+ [periplasm] + L-Lysine [cytosol] => H+ [cytosol] + L-Lysine [periplasm]
   Genes: YP_001083489.1 or YP_001084605.1

1261. L-lysine transport via ABC system (periplasm), EC 3.6.3.21
   ATP [cytosol] + H2O [cytosol] + L-Lysine [periplasm] => ADP [cytosol] + H+ [cytosol] + L-Lysine [cytosol] + Phosphate [cytosol]
   Genes: YP_001085397.1

1262. L lysine transport out via proton antiport reversible
   H+ [extracellular space] + L-Lysine [cytosol] => H+ [cytosol] + L-Lysine [extracellular space]
   Genes: YP_001083489.1 or YP_001084080.1 or YP_001084420.1 or YP_001085253.1 or YP_001086242.1

1263. L-lysine transport via ABC system, EC 3.6.3.21
   ATP [cytosol] + H2O [cytosol] + L-Lysine [extracellular space] => ADP [cytosol] + H+ [cytosol] + L-Lysine [cytosol] + Phosphate [cytosol]
   Genes: YP_001084430.1

1264. L-lysine transport via diffusion (extracellular to periplasm)
   L-Lysine [extracellular space] <=> L-Lysine [periplasm]
   Genes: YP_001083280.1 or YP_001083918.1 or YP_001084067.1

1265. L-lysine transport in via proton symport (periplasm)
   H+ [periplasm] + L-Lysine [periplasm] => H+ [cytosol] + L-Lysine [cytosol]
   Genes: YP_001085846.1

1266. Chloramphenicol extrusion
   Chloramphenicol [cytosol] + H+ [periplasm] => Chloramphenicol [extracellular space] + H+ [cytosol]
   Genes: (YP_001085750.1 and YP_001085751.1 and YP_001085752.1) or (YP_001086100.1 and YP_001086101.1 and YP_001086102.1)

1267. Chloramphenicol transport via diffusion (extracellular to periplasm)
   Chloramphenicol [extracellular space] <=> Chloramphenicol [periplasm]

1268. Chloramphenicol transport via diffusion  periplasm to cytosol
   Chloramphenicol [periplasm] => Chloramphenicol [cytosol]

1269. Chloramphenicol transport via TolC system
   Chloramphenicol [periplasm] + H+ [periplasm] => Chloramphenicol [extracellular space] + H+ [cytosol]
   Genes: (YP_001083332.1 and YP_001085750.1 and YP_001085751.1) or (YP_001085750.1 and YP_001085751.1 and YP_001085752.1) or (YP_001086100.1 and YP_001086101.1 and YP_001086102.1)

1270. Chromate transport via ABC system (periplasm)
   ATP [cytosol] + Chromate [periplasm] + H2O [cytosol] => ADP [cytosol] + Chromate [cytosol] + H+ [cytosol] + Phosphate [cytosol]
   Genes: YP_001084390.1 or YP_001086202.1

1271. Chromate transport out via proton antiport
   Chromate [cytosol] + H+ [extracellular space] => Chromate [extracellular space] + H+ [cytosol]
   Genes: YP_001084487.1

1272. Cromate transport via diffusion (extracellular to periplasm)
   Chromate [extracellular space] <=> Chromate [periplasm]
   Genes: YP_001083918.1 or YP_001084067.1

1273. Chromate transport out via proton antiport (cytoplasm to periplasm)
   Chromate [cytosol] + H+ [periplasm] => Chromate [periplasm] + H+ [cytosol]
   Genes: YP_001084486.1 or YP_001084745.1

1274. D-arabinose transport via proton symport (periplasm)
   D Arabinose [periplasm] + H+ [periplasm] => D Arabinose [cytosol] + H+ [cytosol]
   Genes: YP_001084470.1

1275. D-arabinose transport via proton antiport (periplasm)
   D Arabinose [cytosol] + H+ [periplasm] => D Arabinose [periplasm] + H+ [cytosol]
   Genes: YP_001086431.1

1276. 1,2-Dihydroxy-1,2-dihydrophenylacetyl-CoA Hydratase/Isomerase/Ketothiolase complex
   1,2-Dihydroxy-1,2-dihydrophenylacetyl-CoA + CoA + 2 H2O => (3S)-3-Hydroxyadipyl-CoA + Acetyl-CoA + Hydrogen + H+  (cytosol)
   Genes: YP_001084365.1

1277. Phenylacetyl-CoA oxygenase/reductase
   Hydrogen + O2 + Phenylacetyl-CoA => 1,2-Dihydroxy-1,2-dihydrophenylacetyl-CoA  (cytosol)
   Genes: YP_001084366.1 and YP_001084367.1 and YP_001084368.1 and YP_001084369.1 and YP_001084370.1

1278. N N bis 3 5 dinitrotolyl  amine extrusion pump
   N N bis 3 5 dinitrotolyl amine [cytosol] + H+ [periplasm] => N N bis 3 5 dinitrotolyl amine [extracellular space] + H+ [cytosol]
   Genes: YP_001085329.1 and YP_001085330.1 and YP_001085331.1

1279. Doxorubicin transport via diffusion (extracellular to periplasm)
   Doxorubicin [extracellular space] <=> Doxorubicin [periplasm]

1280. Doxorubicin transport via TolC system
   Doxorubicin [periplasm] + H+ [periplasm] => Doxorubicin [extracellular space] + H+ [cytosol]
   Genes: YP_001083332.1 and YP_001085750.1 and YP_001085751.1

1281. Fusidic acid transport via diffusion (extracellular to periplasm)
   Fusidic acid [extracellular space] <=> Fusidic acid [periplasm]

1282. Fusidic acid transport via TolC system
   Fusidic acid [periplasm] + H+ [periplasm] => Fusidic acid [extracellular space] + H+ [cytosol]
   Genes: YP_001083332.1 and YP_001085750.1 and YP_001085751.1

1283. Glutathione export via ABC system (cytoplasm to periplasm)
   ATP [cytosol] + Reduced glutathione [cytosol] + H2O [cytosol] => ADP [cytosol] + Reduced glutathione [periplasm] + H+ [cytosol] + Phosphate [cytosol]
   Genes: YP_001084272.1 or YP_001085397.1 or YP_001085580.1

1284. Reduced glutathione via ABC system (periplasm)
   ATP [cytosol] + Reduced glutathione [periplasm] + H2O [cytosol] => ADP [cytosol] + Reduced glutathione [cytosol] + H+ [cytosol] + Phosphate [cytosol]
   Genes: YP_001084640.1 and YP_001084642.1

1285. S-sulfo-L-cysteine sulfite lyase
   2 Reduced glutathione + S-Sulfo-L-cysteine => L-Cysteine + Oxidized glutathione + H+ + Sulfite  (cytosol)

1286. Indole transport via proton symport, irreversible (periplasm)
   H+ [periplasm] + Indole [periplasm] => H+ [cytosol] + Indole [cytosol]
   Genes: YP_001085750.1 or (YP_001083332.1 and YP_001085750.1) or (YP_001085750.1 and YP_001085751.1) or (YP_001083332.1 and YP_001085750.1 and YP_001085751.1)

1287. Indole transport out via proton antiport  cytosolexternal
   H+ [periplasm] + Indole [cytosol] => H+ [cytosol] + Indole [extracellular space]
   Genes: (YP_001085750.1 and YP_001085751.1 and YP_001085752.1) or (YP_001086100.1 and YP_001086101.1 and YP_001086102.1)

1288. Indole transport via diffusion (extracellular to periplasm)
   Indole [extracellular space] <=> Indole [periplasm]

1289. Indole transport out via proton antiport  periplasmexternal
   H+ [periplasm] + Indole [periplasm] => H+ [cytosol] + Indole [extracellular space]
   Genes: (YP_001085750.1 and YP_001085751.1 and YP_001085752.1) or (YP_001086100.1 and YP_001086101.1 and YP_001086102.1)

1290. Lactose transport via proton aniport (periplasm)
   H+ [periplasm] + Lactose [cytosol] => H+ [cytosol] + Lactose [periplasm]
   Genes: YP_001086431.1

1291. Lactose transport via proton symport (periplasm)
   H+ [periplasm] + Lactose [periplasm] => H+ [cytosol] + Lactose [cytosol]

1292. N  2 methyl 3 5 dinitrophenyl  4 methyl 3 5 dinitroaniline extrusion pump
   N 2 methyl 3 5 dinitrophenyl 4 methyl 3 5 dinitroaniline [cytosol] + H+ [periplasm] => N 2 methyl 3 5 dinitrophenyl 4 methyl 3 5 dinitroaniline [extracellular space] + H+ [cytosol]
   Genes: YP_001085329.1 and YP_001085330.1 and YP_001085331.1

1293. Melibiose transport in via symport (periplasm)
   H+ [periplasm] + Melibiose [periplasm] => H+ [cytosol] + Melibiose [cytosol]

1294. Melibiose transport in via antiport (periplasm)
   H+ [periplasm] + Melibiose [cytosol] => H+ [cytosol] + Melibiose [periplasm]
   Genes: YP_001086431.1

1295. Magnesium (Mg+2) transport via diffusion (extracellular to periplasm)
   Magnesium [extracellular space] <=> Magnesium [periplasm]
   Genes: YP_001083918.1 or YP_001084067.1

1296. Magnesium (+2) transport in via diffusion
   Magnesium [periplasm] => Magnesium [cytosol]
   Genes: YP_001086097.1

1297. Magnesium transport in/out via permease (no H+)
   Magnesium [cytosol] <=> Magnesium [extracellular space]
   Genes: YP_001083424.1

1298. Magnesium (Mg+2) ABC transporter (ubtake, periplasm), EC 3.6.3.2
   ATP [cytosol] + H2O [cytosol] + Magnesium [periplasm] => ADP [cytosol] + H+ [cytosol] + Magnesium [cytosol] + Phosphate [cytosol]
   Genes: YP_001085098.1 or YP_001085099.1

1299. M xylene  transport out via proton antiport  cytosolexternal
   H+ [periplasm] + M-Xylene [cytosol] => H+ [cytosol] + M-Xylene [extracellular space]
   Genes: (YP_001085750.1 and YP_001085751.1 and YP_001085752.1) or (YP_001086100.1 and YP_001086101.1 and YP_001086102.1)

1300. M xylene  outer membrane porin transport
   M-Xylene [extracellular space] <=> M-Xylene [periplasm]

1301. M xylene transport out via proton antiport  periplasmexternal
   H+ [periplasm] + M-Xylene [periplasm] => H+ [cytosol] + M-Xylene [extracellular space]
   Genes: (YP_001085750.1 and YP_001085751.1 and YP_001085752.1) or (YP_001086100.1 and YP_001086101.1 and YP_001086102.1)

1302. Passive diffusion
   M-Xylene [periplasm] <=> M-Xylene [cytosol]

1303. Novobiocin transport via diffusion (extracellular to periplasm)
   Novobiocin [extracellular space] <=> Novobiocin [periplasm]
   Genes: none (spontaneous)

1304. Novobiocin transport via TolC system
   H+ [periplasm] + Novobiocin [periplasm] => H+ [cytosol] + Novobiocin [extracellular space]
   Genes: YP_001083332.1 and YP_001085750.1 and YP_001085751.1

1305. P xylene  transport out via proton antiport  cytosolexternal
   H+ [periplasm] + P-methyltoluene [cytosol] => H+ [cytosol] + P-methyltoluene [extracellular space]
   Genes: (YP_001085750.1 and YP_001085751.1 and YP_001085752.1) or (YP_001086100.1 and YP_001086101.1 and YP_001086102.1)

1306. P xylene  outer membrane porin transport
   P-methyltoluene [extracellular space] <=> P-methyltoluene [periplasm]

1307. P xylene transport out via proton antiport  periplasmexternal
   H+ [periplasm] + P-methyltoluene [periplasm] => H+ [cytosol] + P-methyltoluene [extracellular space]
   Genes: (YP_001085750.1 and YP_001085751.1 and YP_001085752.1) or (YP_001086100.1 and YP_001086101.1 and YP_001086102.1)

1308. P methyltoluene passive diffusion
   P-methyltoluene [periplasm] => P-methyltoluene [cytosol]

1309. Spermidine transport via ABC system, EC 3.6.3.31
   ATP [cytosol] + H2O [cytosol] + Spermidine [extracellular space] => ADP [cytosol] + H+ [cytosol] + Phosphate [cytosol] + Spermidine [cytosol]
   Genes: YP_001084391.1 or YP_001085397.1

1310. Spermidine transport in via proton antiport
   H+ [extracellular space] + Spermidine [cytosol] => H+ [cytosol] + Spermidine [extracellular space]
   Genes: YP_001086116.1

1311. 2 4 6 dinitrotoluene meisenheimer dihydrideTNT derived hydroxylamines condensation
   4 Hydroxylamino 2 6 dinitrotoluene + 2 4 6 trinitrotoluene Meisenheimer dihydride complex => N N bis 3 5 dinitrotolyl amine + H2O + Nitrite + H+  (cytosol)
   Genes: none (spontaneous)

1312. 2 4 6 dinitrotoluene meisenheimer dihydrideTNT derived hydroxylamines condensation
   2 Hydroxylamino 4 6 dinitrotoluene + 2 4 6 trinitrotoluene Meisenheimer dihydride complex => N 2 methyl 3 5 dinitrophenyl 4 methyl 3 5 dinitroaniline + H2O + Nitrite + H+  (cytosol)
   Genes: none (spontaneous)

1313. TNT nitroreductase 4 Hydroxylamino 2 6 dinitrotoluene
   2 H+ + 2 NADPH + 2 4 6 Trinitrotoluene => 4 Hydroxylamino 2 6 dinitrotoluene + H2O + 2 NADP+  (cytosol)
   Genes: YP_001085836.1 or YP_001086305.1

1314. TNT nitroreductase 4 Hydroxylamino 2 6 dinitrotoluene
   2 H+ + 2 NADH + 2 4 6 Trinitrotoluene => 4 Hydroxylamino 2 6 dinitrotoluene + H2O + 2 NAD+  (cytosol)
   Genes: YP_001085140.1

1315. TNT nitroreductase 2 Hydroxylamino 4 6 dinitrotoluene
   2 H+ + 2 NADPH + 2 4 6 Trinitrotoluene => 2 Hydroxylamino 4 6 dinitrotoluene + H2O + 2 NADP+  (cytosol)
   Genes: YP_001085836.1 or YP_001086305.1

1316. TNT nitroreductase Meisenheimer monohydride complex forming
   H+ + NADPH + 2 2 4 6 Trinitrotoluene => NADP+ + 2 2 4 6 Trinitrotoluene Meisenheimer monohydride complex  (cytosol)
   Genes: YP_001086305.1

1317. TNT nitroreductase Meisenheimer dihydride complex forming
   H+ + NADPH + 2 2 4 6 Trinitrotoluene Meisenheimer monohydride complex => NADP+ + 2 2 4 6 trinitrotoluene Meisenheimer dihydride complex  (cytosol)
   Genes: YP_001086305.1

1318. 2 4 6 trinitrotoluene extrusion pump
   H+ [periplasm] + 2 4 6 Trinitrotoluene [cytosol] => H+ [cytosol] + 2 4 6 Trinitrotoluene [extracellular space]
   Genes: YP_001085329.1 and YP_001085330.1 and YP_001085331.1

1319. Trinitrotoluene transport via diffusion  extracellular to periplasm  irreversible
   2 4 6 Trinitrotoluene [extracellular space] => 2 4 6 Trinitrotoluene [periplasm]

1320. Trinitrotoluene transport via diffusion  periplasm to cytosol  irreversible
   2 4 6 Trinitrotoluene [periplasm] => 2 4 6 Trinitrotoluene [cytosol]

1321. Toluene  transport out via proton antiport  cytosolexternal
   H+ [periplasm] + Toluene [cytosol] => H+ [cytosol] + Toluene [extracellular space]
   Genes: (YP_001085750.1 and YP_001085751.1 and YP_001085752.1) or (YP_001086100.1 and YP_001086101.1 and YP_001086102.1)

1322. Toluene  outer membrane porin transport
   Toluene [extracellular space] <=> Toluene [periplasm]
   Genes: YP_001083918.1 or YP_001084067.1

1323. Toluene transport out via proton antiport  periplasmexternal
   H+ [periplasm] + Toluene [periplasm] => H+ [cytosol] + Toluene [extracellular space]
   Genes: (YP_001085750.1 and YP_001085751.1 and YP_001085752.1) or (YP_001086100.1 and YP_001086101.1 and YP_001086102.1)

1324. Toluene transport via diffusion
   Toluene [periplasm] => Toluene [cytosol]

1325. Toluene  transport out via proton antiport  cytosolperiplasm
   H+ [periplasm] + Toluene [cytosol] => H+ [cytosol] + Toluene [periplasm]
   Genes: YP_001085809.1

1326. Tetracycline transport
   H+ [periplasm] + Tetracycline [periplasm] => H+ [cytosol] + Tetracycline [cytosol]

1327. Tetracycline transport via TtgABC  system
   H+ [periplasm] + Tetracycline [cytosol] => H+ [cytosol] + Tetracycline [extracellular space]
   Genes: (YP_001085750.1 and YP_001085751.1 and YP_001085752.1) or (YP_001086100.1 and YP_001086101.1 and YP_001086102.1)

1328. Tetracycline transport via diffusion (extracellular to periplasm)
   Tetracycline [extracellular space] <=> Tetracycline [periplasm]

1329. Tetracycline transport via TolC system
   H+ [periplasm] + Tetracycline [periplasm] => H+ [cytosol] + Tetracycline [extracellular space]
   Genes: (YP_001083332.1 and YP_001085750.1 and YP_001085751.1) or (YP_001085750.1 and YP_001085751.1 and YP_001085752.1) or (YP_001086100.1 and YP_001086101.1 and YP_001086102.1)

1330. Tetracycline Efflux  MSF
   H+ [periplasm] + Tetracycline [cytosol] => H+ [cytosol] + Tetracycline [periplasm]
   Genes: YP_001085809.1

1331. Tetracyline/H+ Antiport
   H+ [extracellular space] + Tetracycline [cytosol] => H+ [cytosol] + Tetracycline [extracellular space]
   Genes: YP_001086116.1